microRNA: hsa-miR-3611
Species: Homo sapiens
Database: DIANA-TarBase

Experimentally supported targets (68):
- CHST15 (carbohydrate sulfotransferase 15)
- TMOD2 (tropomodulin 2)
- SLC37A1 (solute carrier family 37 member 1)
- VEZT (vezatin, adherens junctions transmembrane protein)
- RRAGD (Ras related GTP binding D)
- SBF2 (SET binding factor 2)
- MYO1D (myosin ID)
- P4HB (prolyl 4-hydroxylase subunit beta)
- SRRM2 (serine/arginine repetitive matrix 2)
- PIBF1 (progesterone immunomodulatory binding factor 1)
- EPS15 (epidermal growth factor receptor pathway substrate 15)
- YY1 (YY1 transcription factor)
- RAPGEF1 (Rap guanine nucleotide exchange factor 1)
- TMEM245 (transmembrane protein 245)
- MANEA (mannosidase endo-alpha)
- RBL2 (RB transcriptional corepressor like 2)
- SNX9 (sorting nexin 9)
- METTL16 (methyltransferase 16, RNA N6-adenosine)
- FAM120AOS (family with sequence similarity 120 member A opposite strand)
- BPNT2 (3'(2'), 5'-bisphosphate nucleotidase 2)
- BHLHE40 (basic helix-loop-helix family member e40)
- GLRX2 (glutaredoxin 2)
- CFB (complement factor B)
- SUCO (SUN domain containing ossification factor)
- KCNK3 (potassium two pore domain channel subfamily K member 3)
- MICAL2 (microtubule associated monooxygenase, calponin and LIM domain containing 2)
- FAM184A (family with sequence similarity 184 member A)
- PTGS2 (prostaglandin-endoperoxide synthase 2)
- UBE2K (ubiquitin conjugating enzyme E2 K)
- BTAF1 (B-TFIID TATA-box binding protein associated factor 1)
- BCOR (BCL6 corepressor)
- NCAPG2 (non-SMC condensin II complex subunit G2)
- CANX (calnexin)
- IL17RB (interleukin 17 receptor B)
- ASCC3 (activating signal cointegrator 1 complex subunit 3)
- NSD1 (nuclear receptor binding SET domain protein 1)
- SLC3A2 (solute carrier family 3 member 2)
- YEATS2 (YEATS domain containing 2)
- PSD4 (pleckstrin and Sec7 domain containing 4)
- FASTKD2 (FASTK mitochondrial RNA regulator 2)
- RB1CC1 (RB1 inducible coiled-coil 1)
- DYNC1LI1 (dynein cytoplasmic 1 light intermediate chain 1)
- SFT2D2 (SFT2 domain containing 2)
- CHRNB2 (cholinergic receptor nicotinic beta 2 subunit)
- DYNC1H1 (dynein cytoplasmic 1 heavy chain 1)
- STT3B (STT3 oligosaccharyltransferase complex catalytic subunit B)
- HLA-C (major histocompatibility complex, class I, C)
- EXOC6B (exocyst complex component 6B)
- PCNX4 (pecanex 4)
- STAT6 (signal transducer and activator of transcription 6)
- SHOC2 (SHOC2 leucine rich repeat scaffold protein)
- DCTN5 (dynactin subunit 5)
- RSPO3 (R-spondin 3)
- AKAP10 (A-kinase anchoring protein 10)
- STX17 (syntaxin 17)
- MYD88 (MYD88 innate immune signal transduction adaptor)
- BACH2 (BACH transcriptional regulator 2)
- PKHD1 (PKHD1 ciliary IPT domain containing fibrocystin/polyductin)
- NEXMIF (neurite extension and migration factor)
- ALDH1A3 (aldehyde dehydrogenase 1 family member A3)
- EMB (embigin)
- FAM220A (family with sequence similarity 220 member A)
- CNKSR3 (CNKSR family member 3)
- MACC1 (MET transcriptional regulator MACC1)
- GALNT10 (polypeptide N-acetylgalactosaminyltransferase 10)
- CCDC59 (coiled-coil domain containing 59)
- ABCE1 (ATP binding cassette subfamily E member 1)
- OCIAD1 (OCIA domain containing 1)
